Pathway figure: Schematic diagram depicting the proposed role of proNGF/p75NTR in mediating EC death and development of acellular capillaries
Paper: Silencing p75NTR prevents proNGF-induced endothelial cell death and development of acellular capillaries in rat retina. Ahmed Y Shanab, et al. Mol Ther Methods Clin Dev. 2015;2:15013. PMC4445004, F8
Text mining of the figure suggests these Homo sapiens genes: MAPK9, NTRK1, NGF, MAPK10, MAPK8, NGFR

Caption: Schematic diagram depicting the proposed role of proNGF/p75NTR in mediating EC death and development of acellular capillaries. Overexpression of proNGF impairs endogenous NGF/TrkA survival signaling pathway and activates p75NTR-mediated apoptotic signal. ProNGF triggers interaction of intracellular domain of p75NTR (p75ICD) and the transcriptional factor neurotrophin interacting factor (NRIF) to activate JNK apoptotic signal. Targeting p75NTR prevents the apoptotic signal and stimulates endogenous cell survival.
